# Prkaa1

Organism: Rattus norvegicus
Source: iPTMnet
Note: the organism is that of the substrates

Substrates (phosphorylation sites) (1):
- Acaca (acetyl-CoA carboxylase alpha): S79 (RLIMS-P); PMID 1688796
